# Glutathione-regulated potassium-efflux system protein kefB (kefB, b3350, UniProt P45522); also called K(+)/H(+) antiporter, NEM-activable K(+)/H(+) antiporter

Organism: Escherichia coli K-12 MG1655
Location: Cell inner membrane; Multi-pass membrane protein
General function: Involved in solute:hydrogen antiporter activity
Specific function: Transport system that facilitates potassium-efflux, possibly by potassium-proton antiport

## Metabolites
Hydrogen ion; Potassium

## Gene Ontology
Component: cell part; integral to membrane; intrinsic to membrane; membrane; membrane part; plasma membrane
Function: binding; catalytic activity; cation transmembrane transporter activity; glutathione-regulated potassium exporter activity; inorganic cation transmembrane transporter activity; ion transmembrane transporter activity; monovalent inorganic cation transmembrane transporter activity; potassium ion transmembrane transporter activity; solute:cation antiporter activity; solute:hydrogen antiporter activity; substrate-specific transmembrane transporter activity; transmembrane transporter activity; transporter activity
Process: cation transport; establishment of localization; ion transport; metabolic process; monovalent inorganic cation transport; potassium ion transport; transmembrane transport; transport

## References
PMID 3301813, PMID 9278503, PMID 15919996, PMID 16738553